Curated chemical-gene interactions, Comparative Toxicogenomics Database
Organism: Homo sapiens

Interactions in context:
- CHEK1 protein modified form affects the susceptibility to the compound (PMID 25688741)
- CSF1 protein affects the susceptibility to the compound (PMID 16618760)
- CXCL9 mRNA results in increased susceptibility to the compound (PMID 18925433)
- EGFR protein affects the susceptibility to [Epirubicin co-treated with the compound] (PMID 18768436)
- ERBB2 protein affects the susceptibility to [Epirubicin co-treated with the compound] (PMID 18768436)
- ERBB3 protein affects the susceptibility to [Epirubicin co-treated with the compound] (PMID 18768436)
- GNAI2 mRNA results in increased susceptibility to the compound (PMID 18925433)
- H2AX mRNA affects the susceptibility to the compound (PMID 18925433)
- IDO1 mRNA affects the susceptibility to the compound (PMID 18925433)
- ITSN2 mRNA results in increased susceptibility to the compound (PMID 18925433)
- LIMD2 mRNA affects the susceptibility to the compound (PMID 18925433)
- TOP2A gene mutant form results in decreased susceptibility to the compound (PMID 22204715)
- VEGFC mRNA results in increased susceptibility to [Paclitaxel co-treated with Epirubicin co-treated with the compound] (PMID 23146280)

Compound: CMF regimen (MeSH C034456)
